Possible Homo sapiens genes, matched automatically to the figure's text: TLR1, TLR2, TLR6, MYD88, CCL20, IL6, IRF3, TLR4, TLR9, TLR5, TLR8, TLR7, TLR3

Caption: Localization and ligands of toll-like receptors (TLRs). The surface-expressed TLRs recognize bacterial compounds while the intracellular receptors recognize virus-associated nucleic acids. Almost all these receptors activate a signaling pathway that, through Myd88, leads to the activation of the transcriptional factor NF-κB. TLR3 and TLR4 activate a Myd88-independent signaling which culminates in the activation of transcriptional factor IRF3.
Paper: The Role of Toll-like Receptors (TLRs) Mediated Inflammation in Pancreatic Cancer Pathophysiology. Arturo Orlacchio, et al. Int J Mol Sci. 2021 Dec;22(23):12743. PMC8657588, F1
Pathway figure: Toll-like Receptors (TLRs) Mediated Inflammation in Pancreatic Cancer Pathophysiology
